Receptor: TMEM67
Organism: Homo sapiens
Protein name: Meckelin

Ligands in cell-cell communication lists:
1. TCTN1 (Tectonic-1): listed by Baccin 2019 (via LIANA), CellTalkDB, Cellinker (via LIANA), EMBRACE (via LIANA), LIANA consensus, LRdb, NicheNet v2, OmniPath ligrecextra, Ramilowski 2015, connectomeDB2020, iTALK; secreted ligand; literature supported; PMID 21725307
2. WNT5A (Protein Wnt-5a): listed by ConnectomeDB2025; inferred from the human pair; PMID 26035863